bazedoxifene
Homo sapiens, Comparative Toxicogenomics Database, MeSH C447119

Bazedoxifene results in increased expression of mRNA:
- ASAP1, CCN1, CCN2, CDC42, CDH7, DUSP1, EGR1, EGR2, FOS, GPR87, HTR4, KCNT2, KIF13A, LAMB1, MDFI, MSL1, PITRM1, RNF146, SBSPON, TMEM252, UBR4, ZNF264, ZNF479 (PMID 19914376)
- LIPC (PMID 15961563)

Bazedoxifene results in decreased expression of mRNA:
- ATRNL1, C1QTNF6, CDC25A, COL12A1, DTL, FANCB, GREB1, HELLS, MCM10, MGP, MYBL1, RC3H2, SEZ6L2, UHRF1, ZNF367 (PMID 19914376)

Bazedoxifene binds to protein:
- ESR1, ESR2 (PMID 15961563)
- IL6ST (PMID 24456369)

Bazedoxifene results in increased activity of protein:
- ESR1 (PMID 28704378)

Bazedoxifene results in decreased phosphorylation of protein:
- STAT3 (PMID 24456369)

Interactions in context:
- bazedoxifene inhibits the reaction [TGFA protein results in increased phosphorylation of AKT1 protein] (PMID 35007301)
- bazedoxifene inhibits the reaction [IL4 protein results in increased phosphorylation of STAT3 protein] (PMID 24456369)
- bazedoxifene inhibits the reaction [Estradiol results in increased activity of NCOA3 protein] (PMID 28704378)
- bazedoxifene inhibits the reaction [SLC22A2 protein results in increased uptake of 4-(4-dimethylaminostyryl)-1-methylpyridinium] (PMID 21599003)

Effects on cell and tissue processes:
- 4-(2-phenyl-5,7-bis(trifluoromethyl)pyrazolo(1,5-a)pyrimidin-3-yl)phenol inhibits the reaction [bazedoxifene inhibits the reaction [TGFA protein results in increased cell migration]], in Hepatocytes, Cell Line, Tumor (PMID 35007301)
- bazedoxifene inhibits the reaction [TGFA protein results in increased cell migration], in Hepatocytes, Cell Line, Tumor (PMID 35007301)
